EC 2.4.2.B17: [archaeal chromatin protein Alba]-lysine deacetylase (BRENDA)
Reaction: NAD+ + [archaeal chromatin protein Alba]-N6-acetyl-L-lysine = nicotinamide + [archaeal chromatin protein Alba]-L-lysine + 2'-O-acetyl-ADP-ribose
Class: Transferases > Glycosyltransferases > Pentosyltransferases
Synonyms: SSO2478, ssSir2